An overview of both the GSH turnover and the principal glucose related metabolic pathways: modulation of ROS and glucose levels in airway surface liquid and fight oxidative stress in cystic fibrosis cells
An Intriguing Involvement of Mitochondria in Cystic Fibrosis. Maria Favia, et al. J Clin Med. 2019 Nov;8(11):1890. PMC6912654, F2

An overview of both the GSH turnover and the principal glucose related metabolic pathways: modulation of ROS and glucose levels in airway surface liquid and fight oxidative stress in cystic fibrosis cells. Main abbreviations: ACI, Acivicin; ANT, adenine nucleotide translocator; CYS; Cysteine; CI, Complex I or NADH-ubiquinone oxidoreductase; II, Complex II or succinate-ubiquinone oxidoreductase; III, Complex III or ubiquinone–cytochrome-c oxidoreductase; IV, Complex IV or cytochrome-c oxidase; V, Complex V or FoF1 ATP synthase; GLUT, Glucose Transporter/s; G6P, Glucose-6-phosphate; G6PDH, glucose-6-phosphate dehydrogenase; exGSH, extracellular GSH; inGSH, intracellular GSH; GPx, glutathione peroxidase; GR, glutathione reductase; GSSG, oxidized glutathione; γGT, γ-glutamyltransferase; HK, Hexokinase; H2O2, hydrogen peroxide; IMS, intermembrane mitochondrial space; MIM, mitochondrial inner membrane; NOX, NAD(P)H oxidases; O2−•, Superoxide anion; OMM, outer mitochondrial membrane; PPP, pentose phosphate pathway; ROS, reactive oxygen species; SOD, Superoxide dismutase.
